Organism: Bos taurus
Type: enzyme
General function: Involved in serotonin receptor activity

Associated metabolites:
Serotonin

Protein: 5-hydroxytryptamine serotonin receptor 1B (gene HTR1B, UniProt A1Y9P9, BMDBP02221)